# Losulazine hydrochloride (USAN)
KEGG drug D04784

Properties
  Formula: C27H22F4N4O3S. HCl
  Exact mass: 594.1116
  Mol weight: 595.01

Efficacy
  Antihypertensive

Cross-references
  CAS: 81435-67-8
  PubChem: 47206594
  LigandBox: D04784
